One subsystem of iECIAI39_1322, a genome-scale metabolic model of Escherichia coli IAI39: 1 reaction.

1. Urocanase, EC 4.2.1.49
   H2O + Urocanate -> 4-Imidazolone-5-propanoate  (cytosol) Closed in the default model.

Subsystem: Histidine metabolism